EC 2.5.1.66: N2-(2-carboxyethyl)arginine synthase (BRENDA)
Reaction: D-glyceraldehyde 3-phosphate + L-arginine = N2-(2-carboxyethyl)-L-arginine + phosphate
Class: Transferases > Transferring alkyl or aryl groups, other than methyl groups > Transferring alkyl or aryl groups, other than methyl groups (only sub-subclass identified to date)
Synonyms: carboxyethylarginine synthase, CEA synthetase, CEAS, CeaS1, ceaS2, N(2)-(2-carboxyethyl)arginine synthase, N2-(2-carboxyethyl)arginine synthetase
KEGG pathways: Biosynthesis of secondary metabolites
MetaCyc pathways: clavulanate biosynthesis

Protein in Streptomyces clavuligerus: ceaS1 (Q6TA05) (wild-type strain NRRL3585, two paralogous genes ceaS1 and ceaS2) [Tahlan 2004a]; studied in [Liras 2000, Khaleeli 1999, Caines 2004, Gomez-Escribano 2006, Caines 2009, Uensaldi 2017]; wild-type strain NRRL3585, two paralogous genes ceaS1 and ceaS2 [Tahlan 2004b]; ceaS2 (E2Q5Q8), ceaS1 (Q6TA05) (ceaS2 (E2Q5Q8): isoform ceaS2; ceaS1 (Q6TA05): isoform CeaS1) [Kwong 2013]; ceaS2 (E2Q5Q8) (ceaS2 (E2Q5Q8): isoform ceaS2) [Shrestha 2017]
Reaction and mechanism in Streptomyces clavuligerus: D-glyceraldehyde 3-phosphate + L-arginine = N2-(2-carboxyethyl)-L-arginine + phosphate (mechanism) [Khaleeli 1999]; D-glyceraldehyde 3-phosphate + L-arginine = N2-(2-carboxyethyl)-L-arginine + phosphate (the enzyme requires thiamine diphosphate and catalyses the first step in the clavulanic-acid-biosynthesis pathway, the 2-hydroxy-3-oxo group transferred from glyceraldehyde 3-phosphate is isomerized during transfer to form the 2-carboxyethyl group, detailed mechanism) [Caines 2004]
Natural substrates and products in Streptomyces clavuligerus: D-glyceraldehyde 3-phosphate + L-arginine -> N2-(2-carboxyethyl)-L-arginine + phosphate (catalyzes the first reaction of the clavulanic acid biosynthesis pathway) [Tahlan 2004a]; D-glyceraldehyde 3-phosphate + L-arginine -> N2-(2-carboxyethyl)-L-arginine + phosphate (first enzyme in the clavulanic acid biosynthetic pathway, which is a beta-lactamase inhibitor) [Liras 2000]; first enzyme of the clavulanic acid gene cluster [Khaleeli 1999]; CEAS catalyzes the first reaction in the shared biosynthetic pathway leading to clavulanic acid and 5S clavams, ceaS1 and ceaS2 genes are regulated by different mechanisms, ceaS1 may be more closely associated with the production of 5S clavams via a CcaR-independent pathway, whereas ceaS2 is associated with clavulanic acid production and is regulated by the transcriptional activator CcaR [Tahlan 2004b]; D-glyceraldehyde 3-phosphate + L-arginine -> N2-(2-carboxyethyl)-L-arginine + phosphate (first enzyme in the clavulanic acid biosynthesis pathway) [Caines 2004]; D-glyceraldehyde 3-phosphate + L-arginine -> N2-(2-carboxyethyl)-L-arginine + phosphate (product: N2-(2-carboxyethyl)-L-arginine is the immediate precursor to the first beta-lactam during the biosynthesis of the clinically important serine beta-lactamase inhibitor, clavulanic acid, in Streptomyces clavuligerus) [Caines 2009]; D-glyceraldehyde 3-phosphate + L-lysine -> N2-(2-carboxyethyl)-L-lysine + phosphate [Caines 2009]; D-glyceraldehyde 3-phosphate + L-arginine -> N2-(2-carboxyethyl)-L-arginine + phosphate (the enzyme is involved in clavulanic acid biosynthesis) [Shrestha 2017]
Substrates and products in Streptomyces clavuligerus: D-glyceraldehyde 3-phosphate + L-arginine -> N2-(2-carboxyethyl)-L-arginine + phosphate [Tahlan 2004a, Tahlan 2004b, Gomez-Escribano 2006]; D-glyceraldehyde 3-phosphate + L-arginine -> N2-(2-carboxyethyl)-L-arginine + phosphate (CEA synthetase condensates glyceraldehyde 3-phosphate and arginine forming an N-C bond) [Liras 2000]; not: pyruvic acid [Liras 2000]; D-glyceraldehyde 3-phosphate + L-arginine -> N2-(2-carboxyethyl)-L-arginine + phosphate (mechanism) [Khaleeli 1999]; D-glyceraldehyde 3-phosphate + L-arginine -> N2-(2-carboxyethyl)-L-arginine + phosphate (CEAS structure, substrate binding sites, detailed mechanism) [Caines 2004]
Cofactors in Streptomyces clavuligerus: thiamine diphosphate (thiamine diphosphate-dependent) [Tahlan 2004a]; ATP (requirement) [Liras 2000]; thiamine diphosphate (cofactor, requirement) [Liras 2000]; thiamine diphosphate (absolute requirement) [Khaleeli 1999]; thiamine diphosphate (thiamine diphosphate-dependent enzyme, the thiamine diphosphate binding region is situated across two subunits of the closely associated dimer, two binding regions per dimer, binding is facilitated by a combination of hydrogen bonding and formation of a complex with a single Mg2+ ion, mode of binding, CEAS must rely heavily on the cofactor for general acid/base catalysis) [Caines 2004]
Metals and ions in Streptomyces clavuligerus: Mg2+ (requirement) [Liras 2000]; Mg2+ (cofactor, present at the active site, mode of binding, formation of a complex with a single Mg2+ ion facilitates binding of thiamine diphosphate) [Caines 2004]
Activators (+) in Streptomyces clavuligerus: analysis of the nutritional regulation of ceaS1 and ceaS2 expression, ceaS1 is transcribed in complex soy medium only, whereas ceaS2 is transcribed in both soy and defined starch-asparagine media [Tahlan 2004b]
Function in Streptomyces clavuligerus: physiological function (enzyme catalyses the committed step in the biosynthesis of the beta-lactamase inhibitor clavulanic acid) [Caines 2009]; physiological function (deletion of the gene encoding isoform ceaS1 results in complete loss of clavam biosynthesis when grown in liquid soy medium. The failure to produce clavam metabolites is due to reduced or abolished transcription of isoform ceaS1 in the ceaS2 mutants. When the same mutants are grown on solid soy medium, clavam production is restored and ceaS1 is produced, albeit at low levels compared to the wild-type) [Kwong 2013]; physiological function (deletion of the gene encoding isoform CeaS1 results in mild reduction of clavam biosynthesis when grown in liquid soy medium) [Kwong 2013]; metabolism (the enzyme is involved in clavulanic acid biosynthesis) [Shrestha 2017]
Expression in Streptomyces clavuligerus: down-regulated (transcription of isoform ceaS1 is reduced or abolished in isoform ceaS2 mutants grown in liquid soy medium, despite the location of ceaS1 on a replicon completely separate from that of ceaS2. In addition, the CeaS1 protein as well as the CeaS2 protein is absent from the ceaS2 mutants. When the mutants are grown on solid soy medium, clavam production is restored and CeaS1 is produced, albeit at low levels compared to the wild type) [Kwong 2013]; down-regulated (transcription of isoform ceaS1 is reduced or abolished in isoform ceaS2 mutants grown in liquid soy, despite the location of ceaS1 on a replicon completely separate from that of ceaS2. In addition, the CeaS1 protein as well as the CeaS2 protein is absent from the ceaS2 mutants. When the mutants are grown on solid soy medium, clavam production is restored and CeaS1 is produced, albeit at low levels compared to the wild type) [Kwong 2013]
Variants in Streptomyces clavuligerus: ceaS1 mutants with reduced clavulanic acid production compared with wild-type strain, ceaS1/ceaS2 double mutants and ceaS2 frameshift mutants with completely blocked clavulanic acid biosynthesis [Tahlan 2004a]; rplKDELTAPALG mutant, with an internal 12 nucleotides in-frame deletion in the rplK gene, encoding the L11 (RplK) ribosomal protein, lacking amino acids 29PALG32, shows particularly reduced expression of ceaS2 encoding carboxyethylarginine synthase [Gomez-Escribano 2006]
Subunits in Streptomyces clavuligerus: x * 59078, CeaS1, sequence calculation [Tahlan 2004a]; dimer (2 * 60776, electrospray ionization mass spectrometry and sequence calculation without the N-terminal methionine, CEAS exists in two oligomeric solution states, monomer structure, subunit interactions) [Caines 2004]; tetramer (4 * 60776, electrospray ionization mass spectrometry and sequence calculation without the N-terminal methionine, dimer of two more tightly associated dimers, CEAS exists in two oligomeric solution states, monomer structure, subunit interactions) [Caines 2004]; tetramer (determined by cristallization experiments) [Caines 2009]
Molecular weight in Streptomyces clavuligerus: 59078 Da (x * 59078, CeaS1, sequence calculation) [Tahlan 2004a]; 60776 Da (2 * 60776, electrospray ionization mass spectrometry and sequence calculation without the N-terminal methionine, CEAS exists in two oligomeric solution states, monomer structure, subunit interactions) [Caines 2004]; 60776 Da (4 * 60776, electrospray ionization mass spectrometry and sequence calculation without the N-terminal methionine, dimer of two more tightly associated dimers, CEAS exists in two oligomeric solution states, monomer structure, subunit interactions) [Caines 2004]; 130000 Da (dimer, CEAS exists in two oligomeric solution states, gel filtration) [Caines 2004]; 240000 Da (tetramer, CEAS exists in two oligomeric solution states, gel filtration) [Caines 2004]
Crystal structure in Streptomyces clavuligerus: CEAS complexed with thiamine diphosphate and Mg2+, selenomethionine-substituted CEAS, vapor diffusion method, X-ray analysis [Caines 2004]; crystal structures of tetrameric CEAS-thiamin diphosphate in complex with the substrate analogues 5-guanidinovaleric acid and tartrate, crystals of 2 morphologies are grown by the hanging-drop vapour diffusion technique using 1.6 M ammonium sulfate as precipitant, in the presence of 0.1 M HEPES, pH 7.4, and a 3fold molar excess of thiamin diphosphate [Caines 2009]
Cloning in Streptomyces clavuligerus: cea S gene of the gene cluster for clavulanic acid biosynthesis, genomic organization [Liras 2000]; ceaS1 and ceaS2, ceaS2 is located in the clavulanic acid gene cluster, ceaS1 in the paralogue gene cluster, study of the transcriptional regulation of the genes [Tahlan 2004b]; ceas gene, expression in Escherichia coli BL21(DE3), first gene in the clavulanic acid cluster, orf2 [Caines 2004]; Streptomyces venezuelae YJ028 is utilized as the heterologous host for the expression of four structural clavulanic acid biosynthesis genes, which encode carboxyethylarginine synthase (ceas2), beta-lactam synthetase (bls2), clavaminate synthase (cas2), and proclavaminate amidinohydrolase (pah2). The genes are cloned into pIBR25 expression vector containing ermE promoter to generate pBS4. The cas2 gene is also cloned into pSET152 to generate pCas2. It is then integrated into the genome of Streptomyces venezuelae YJ028 [Shrestha 2017]
Purification in Streptomyces clavuligerus: recombinant CEAS [Caines 2004]
Application in Streptomyces clavuligerus: synthesis (clavulanic acid intermediates: deoxygaunidinoproclavaminic acid, guanidinoproclavaminic acid, and dihydroclavaminic acid are heterologously produced in Streptomyces venezuelae recombinant using four sets of early genes from the clavulanic acid biosynthetic pathway) [Shrestha 2017]; synthesis (synthesis of clavulanic acid intermediates in Streptomyces venezuelae by expression of clavulanic acid biosynthesis genes carboxyethylarginine synthase (Ceas2), beta-lactam synthetase (Bls2), clavaminate synthase (Cas2), and proclavaminate amidinohydrolase (Pah2). The recombinant strain produces deoxygaunidinoproclavaminic acid, guanidinoproclavaminic acid, and dihydroclavaminic acid) [Shrestha 2017]; synthesis (in an industrial clavulanic acid-overproducer Streptomyces clavuligerus DEPA, carboxyethylarginine synthase (Ceas2), clavaldehyde dehydrogenase (Car) and carboxyethyl-arginine betalactam synthase (Bls2) are overrepesented, whereas the enzymes of two other secondary metabolites are underrepresented) [Uensaldi 2017]
Names used in Streptomyces clavuligerus: carboxyethylarginine synthase [Tahlan 2004a, Tahlan 2004b, Gomez-Escribano 2006]; CEAS [Tahlan 2004a, Caines 2004, Gomez-Escribano 2006, Caines 2009]; CEA synthetase [Caines 2004]; N2-(2-carboxyethyl)arginine synthetase [Caines 2004]; N(2)-(2-carboxyethyl)arginine synthase [Caines 2009]; CeaS1 [Kwong 2013]; ceaS2 [Kwong 2013, Shrestha 2017]

References:
[Tahlan 2004a] Tahlan, K.; Park, H.U.; Wong, A.; Beatty, P.H.; Jensen, S.E. Two sets of paralogous genes encode the enzymes involved in the early stages of clavulanic acid and clavam metabolite biosynthesis in Streptomyces clavuligerus (2004), Antimicrob. Agents Chemother., 48, 930-939.
[Liras 2000] Liras, P.; Rodriguez-Garcia, A. Clavulanic acid, a beta-lactamase inhibitor: biosynthesis and molecular genetics (2000), Appl. Microbiol. Biotechnol., 54, 467-475.
[Khaleeli 1999] Khaleeli, N.; Li, R.; Townsend, C.A. Origin of the b-lactam carbons in clavulanic acid from an unusual thiamine pyrophosphate-mediated reaction (1999), J. Am. Chem. Soc., 121, 9223-9224.
[Tahlan 2004b] Tahlan, K.; Anders, C.; Jensen, S.E. The paralogous pairs of genes involved in clavulanic acid and clavam metabolite biosynthesis are differently regulated in Streptomyces clavuligerus (2004), J. Bacteriol., 186, 6286-6297.
[Caines 2004] Caines, M.E.C.; Elkins, J.M.; Hewitson, K.S.; Schofield, C.J. Crystal structure and mechanistic implications of N2-(2-carboxyethyl)arginine synthase, the first enzyme in the clavulanic acid biosynthesis pathway (2004), J. Biol. Chem., 279, 5685-5692.
[Gomez-Escribano 2006] Gomez-Escribano, J.P.; Liras, P.; Pisabarro, A.; Martin, J.F. An rplKDelta29-PALG-32 mutation leads to reduced expression of the regulatory genes ccaR and claR and very low transcription of the ceaS2 gene for clavulanic acid biosynthesis in Streptomyces clavuligerus (2006), Mol. Microbiol., 61, 758-770.
[Caines 2009] Caines, M.E.; Sorensen, J.L.; Schofield, C.J. Structural and mechanistic studies on N(2)-(2-carboxyethyl)arginine synthase (2009), Biochem. Biophys. Res. Commun., 385, 512-517.
[Kwong 2013] Kwong, T.; Tahlan, K.; Anders, C.L.; Jensen, S.E. Carboxyethylarginine synthase genes show complex cross-regulation in Streptomyces clavuligerus (2013), Appl. Environ. Microbiol., 79, 240-249.
[Shrestha 2017] Shrestha, B.; Dhakal, D.; Darsandhari, S.; Pandey, R.; Pokhrel, A.; Jnawali, H.; Sohng, J. Heterologous production of clavulanic acid intermediates in Streptomyces venezuelae (2017), Biotechnol. Bioprocess Eng., 22, 359-365 .
[Uensaldi 2017] Uensaldi, E.; Kurt-Kizildogan, A.; Voigt, B.; Becher, D.; Oezcengiz, G. Proteome-wide alterations in an industrial clavulanic acid producing strain of Streptomyces clavuligerus (2017), Synth. Syst. Biotechnol., 2, 39-48 .